Reaction: L-aspartic acid residue + 2-oxoglutarate + O2 = CO2 + H(+) + succinate + 3-hydroxy-L-aspartate residue
Mass and charge balanced.
Compounds:
- L-aspartic acid residue (MNXM12780; chebi:29958), C4H5NO3*2, charge 0, SMILES [*]N[C@@H](CC(=O)O)C([*])=O
- 2-oxoglutarate (MNXM1368744; chebi:16810), C5H4O5, charge -2, SMILES O=C([O-])CCC(=O)C(=O)[O-]
- O2 (MNXM735438; chebi:15379), O2, charge 0, SMILES O=O
- CO2 (MNXM13; chebi:16526), CO2, charge 0, SMILES O=C=O
- H(+) (MNXM1; mnx:PROTON), H, charge 1, SMILES [H+]
- succinate (MNXM25; chebi:30031), C4H4O4, charge -2, SMILES O=C([O-])CCC(=O)[O-]
- 3-hydroxy-L-aspartate residue (MNXM728918; chebi:17427), C4H4NO4*2, charge -1, SMILES [*]N[C@H](C([*])=O)C(O)C(=O)[O-]

The same reaction in each source database:
- MetaCyc: a [protein]-L-aspartate + dioxygen + 2-oxoglutarate => a [protein]-3-hydroxy-L-aspartate + succinate + CO2
- ModelSEED: O2 + 2-Oxoglutarate + Protein-L-Aspartates = CO2 + Succinate + Peptide-3-hydroxy-L-Aspartates

Names: peptide-aspartate beta-dioxygenase; PEPTIDE-ASPARTATE-BETA-DIOXYGENASE-RXN.c; aspartate beta-hydroxylase; aspartylpeptide beta-dioxygenase; peptide-L-aspartate,2-oxoglutarate:oxygen oxidoreductase (3-hydroxylating)
EC numbers: 1.14.11.16 (peptide-aspartate beta-dioxygenase)
Source identifiers: MetaCyc PEPTIDE-ASPARTATE-BETA-DIOXYGENASE-RXN, ModelSEED rxn20511
MetaNetX MNXR116111
